A biochemical reaction

Equation:
Met-Arg-Tyr-Leu-His + Nitric oxide + Oxygen + Reduced ferredoxin + H+ <=> Met-Arg-(3-NO2)-Tyr-Leu-His + H2O + Oxidized ferredoxin

Compounds:
- H2O (C00001, H2O)
- Oxygen (C00007, O2)
- H+ (C00080, H)
- L-Tyrosine (C00082, C9H11NO3)
- Reduced ferredoxin (C00138)
- Oxidized ferredoxin (C00139)
- Nitric oxide (C00533, NO)
- 3-Nitro-L-tyrosine (C22981)

Substrate-product pairs:
- Met-Arg-Tyr-Leu-His / Met-Arg-(3-NO2)-Tyr-Leu-His (RC02112)

The reaction described above: Met-Arg-Tyr-Leu-His,nitric oxide, reduced ferredoxin:oxygen oxidoreductase (3-nitro-L-tyrosine-forming)
KEGG reaction R13422

Enzymes:
- L-tyrosine 3-nitrase (EC 1.14.15.42)

Orthologs:
- L-tyrosine 3-nitrase (rufO, K28017)
